ArgR regulon
Vibrio vulnificus CMCP6, RegPrecise 3

Biological process: Arginine biosynthesis; Arginine degradation
Effector: Arginine
Regulator family: ArgR
Regulator locus tag: VV1_0674
Regulog: ArgR - Vibrionales
Regulator type: Transcription factor
Regulation mode: repressor (activator)
Size: 17 genes in 9 operons
Method: comparative genomics reconstruction; positions are relative to the first gene's start codon

Regulated operons:
- argD-astA-astD. Site: GATGCATAAATAGTCATT at -189 (score 4.2). Genes: argD (VV1_1313): Acetylornithine aminotransferase (EC 2.6.1.11) / N-succinyl-L,L-diaminopimelate aminotransferase (EC 2.6.1.17) / Succinylornithine transaminase (EC 2.6.1.81); astA (VV1_1314): Arginine N-succinyltransferase (EC 2.3.1.109); astD (VV1_1315): Succinylglutamic semialdehyde dehydrogenase (EC 1.2.1.71).
- arcA. Sites: TTTGAATAAAAAATCACG at -250 (score 4.1); TACGCATAAAAAATCAAT at -194 (score 4.4). Genes: arcA (VV1_1467): Arginine deiminase (EC 3.5.3.6).
- artP-artI-artQ-artM. Site: ACTAAATTTTTATACATT at -83 (score 4.2). Genes: artP (VV20815): Arginine ABC transporter, ATP-binding protein; artI (VV20816): Arginine ABC transporter, substrate-binding protein; artQ (VV20817): Arginine ABC transporter, permease protein 1; artM (VV20818): Arginine ABC transporter, permease protein 2.
- argH. Sites: CATGAATAAATATGTAAA at -158 (score 4.4); AATGAATTTATACTTTAT at -137 (score 4.4). Genes: argH (VV1_1374): Argininosuccinate lyase (EC 4.3.2.1) / N-acetylglutamate synthase (EC 2.3.1.1).
- argC-argB-argG. Sites: AACACATATTAACTCATA at -103 (score 4.1); AATGAATAAAAAATCAAT at -82 (score 4.9). Genes: argC (VV1_1371): N-acetyl-gamma-glutamyl-phosphate reductase (EC 1.2.1.38); argB (VV1_1372): Acetylglutamate kinase (EC 2.7.2.8); argG (VV1_1373): Argininosuccinate synthase (EC 6.3.4.5).
- argE. Sites: ATTGATTTTTTATTCATT at -84 (score 4.7); TATGAGTTAATATGTGTT at -63 (score 3.8). Genes: argE (VV1_1370): Acetylornithine deacetylase (EC 3.5.1.16).
- argA. Sites: AGAGAATAAAAAGACAAT at -52 (score 4.1); TCAGCATAAATAGTCACA at -31 (score 4). Genes: argA (VV1_1799): N-acetylglutamate synthase (EC 2.3.1.1).
- carA-carB. Site: ATTTATTTTTTATGCATT at -36 (score 4). Genes: carA (VV1_0566): Carbamoyl-phosphate synthase small chain (EC 6.3.5.5); carB (VV1_0565): Carbamoyl-phosphate synthase large chain (EC 6.3.5.5).
- argF. Sites: TTGGCTTTTTTATGCTTA at -97 (score 3.5); TTAAAATAATTATTCACA at -76 (score 4.4). Genes: argF (VV1_1466): Ornithine carbamoyltransferase (EC 2.1.3.3).
